COG6: pathway-derived functional interactions
Reactome functional interaction network. Organism: Homo sapiens.

COG6 is acted on by [activation] RAB33B, RAB43.
COG6 is functionally linked, without direction, to [same complex, shared input] ANK1, ANK2, ANK3, ARCN1, ARFRP1, ARL1, BET1, BET1L, CD55, CD59, COPA, COPB1, COPB2, COPE, COPG1, COPG2, COPZ1, COPZ2, CUX1, FOLR1, GCC1, GCC2, GOLGA1, GOLGA2, GOLGA4, GOLGA5, GOLGB1, GOLIM4, GORASP1, GOSR1, GOSR2, INS, KDELR1, RAB1B, RAB30, RAB36, RAB39A, RAB41, RAB6A, RGP1, RIC1, SNAP29, SPTA1, SPTAN1, SPTB, SPTBN1, SPTBN2, SPTBN4, SPTBN5, STX16, STX5, STX6, SYS1, TMED10, TMED2, TMED3, TMED7, TMED9, TMEM115, TMF1, USO1, VAMP4, VPS45, VPS51, VPS52, VPS53, VPS54, VTI1A, YKT6.
COG6 is functionally linked, without direction, to [same complex] COG1, COG2, COG3, COG4, COG5, COG7, COG8.
COG6 is functionally linked, without direction, to [shared input] ACTR10, ACTR1A, CAPZA1, CAPZA2, CAPZA3, CAPZB, DCTN1, DCTN2, DCTN3, DCTN4, DCTN5, DCTN6, DYNC1H1, DYNC1I1, DYNC1I2, DYNC1LI1, DYNC1LI2, DYNLL1, DYNLL2.